MNXR179561: RXN0-884-(NADP)

Reaction: dimethylallyl diphosphate (MNXM132) + NADP(+) (MNXM5) = (2E)-4-hydroxy-3-methylbut-2-enyl diphosphate (MNXM1370498) + NADPH (MNXM738702)
Not balanced or not checked.
Compounds:
- dimethylallyl diphosphate (MNXM132; chebi:57623), C5H9O7P2, charge -3, SMILES CC(C)=CCOP(=O)([O-])OP(=O)([O-])[O-]
- NADP(+) (MNXM5; chebi:58349), C21H25N7O17P3, charge -3, SMILES NC(=O)C1=CC=C[N+]([C@@H]2O[C@H](COP(=O)([O-])OP(=O)([O-])OC[C@H]3O[C@@H](N4C=NC5=C4N=CN=C5N)[C@H](OP(=O)([O-])[O-])[C@@H]3O)[C@@H](O)[C@H]2O)=C1
- (2E)-4-hydroxy-3-methylbut-2-enyl diphosphate (MNXM1370498; chebi:128753), C5H9O8P2, charge -3, SMILES C/C(=C\COP(=O)([O-])OP(=O)([O-])[O-])CO
- NADPH (MNXM738702; chebi:57783), C21H26N7O17P3, charge -4, SMILES NC(=O)C1=CN([C@@H]2O[C@H](COP(=O)([O-])OP(=O)([O-])OC[C@H]3O[C@@H](N4C=NC5=C4N=CN=C5N)[C@H](OP(=O)([O-])[O-])[C@@H]3O)[C@@H](O)[C@H]2O)C=CC1

The same reaction in each source database:
- ModelSEED rxn30994 (RXN0-884-(NADP); reac_1170): NADPH + 1-Hydroxy-2-methyl-2-butenyl 4-diphosphate = NADP + DMAPP
